Regulatory module: Module M50: fucose metabolic process
Species: Escherichia coli str. K-12 substr. MG1655
Database: Abasy Atlas
Enriched processes: fucose metabolic process (GO:0006004, q = 1.8e-04); arabinose transport (GO:0015751, q = 3.8e-02); fucose transport (GO:0015756, q = 3.8e-02); galactose transport (GO:0015757, q = 4.8e-02); D-arabinose catabolic process (GO:0019571, q = 1.0e-06); L-fucose catabolic process (GO:0042355, q = 6.1e-08); propanediol metabolic process (GO:0051143, q = 3.8e-02)
Method: natural decomposition of the regulatory network into locally independent modules

Genes:
- fucA
- fucI
- fucK: L-fuculokinase
- fucO: L-1,2-propanediol oxidoreductase
- fucP: fucose:H+ symporter
- fucR: FucR transcriptional activator
- fucU: L-fucose mutarotase
